Extracellular matrix-receptor interaction signaling pathway
Identification of candidate biomarkers for epithelial ovarian cancer metastasis using microarray data. Su Li, et al. Oncol Lett. 2017 Oct;14(4):3967-3974. PMC5604128, F3

Differentially expressed genes enriched in the extracellular matrix-receptor interaction signaling pathway.

Candidate Homo sapiens genes, from OCR of the figure and alias matching: CD44, VWF, CHAD, CD38, CD47
